1-hexadecanoyl-sn-glycero-3-phosphoethanolamine + (9Z)-octadecenoyl-CoA = 1-hexadecanoyl-2-(9Z-octadecenoyl)-sn-glycero-3-phosphoethanolamine + CoA
Rhea reaction RHEA:36015

Left side:
- 1-hexadecanoyl-sn-glycero-3-phosphoethanolamine [1-hexadecanoyl-sn-glycero-3-phosphoethanolamine zwitterion]: CHEBI:73004; formula C21H44NO7P, charge 0; SMILES CCCCCCCCCCCCCCCC(=O)OC[C@@H](O)COP(=O)([O-])OCC[NH3+]
- (9Z)-octadecenoyl-CoA [oleoyl-CoA(4−)]: CHEBI:57387; formula C39H64N7O17P3S, charge -4; SMILES CCCCCCCC/C=C\CCCCCCCC(=O)SCCNC(=O)CCNC(=O)[C@H](O)C(C)(C)COP(=O)([O-])OP(=O)([O-])OC[C@H]1O[C@@H](n2cnc3c(N)ncnc32)[C@H](O)[C@@H]1OP(=O)([O-])[O-]
Right side:
- 1-hexadecanoyl-2-(9Z-octadecenoyl)-sn-glycero-3-phosphoethanolamine [1-hexadecanoyl-2-(9Z-octadecenoyl)-sn-glycero-3-phosphoethanolamine zwitterion]: CHEBI:73007; formula C39H76NO8P, charge 0; SMILES CCCCCCCC/C=C\CCCCCCCC(=O)O[C@H](COC(=O)CCCCCCCCCCCCCCC)COP(=O)([O-])OCC[NH3+]
- CoA [coenzyme A(4−)]: CHEBI:57287; formula C21H32N7O16P3S, charge -4; SMILES CC(C)(COP(=O)([O-])OP(=O)([O-])OC[C@H]1O[C@@H](n2cnc3c(N)ncnc32)[C@H](O)[C@@H]1OP(=O)([O-])[O-])[C@@H](O)C(=O)NCCC(=O)NCCS
Reaction SMILES (left to right): CCCCCCCCCCCCCCCC(=O)OC[C@@H](O)COP(=O)([O-])OCC[NH3+].CCCCCCCC/C=C\CCCCCCCC(=O)SCCNC(=O)CCNC(=O)[C@H](O)C(C)(C)COP(=O)([O-])OP(=O)([O-])OC[C@H]1O[C@@H](N2C=NC3=C2N=CN=C3N)[C@H](O)[C@@H]1OP(=O)([O-])[O-]>>[H][C@@](COC(=O)CCCCCCCCCCCCCCC)(COP(=O)([O-])OCC[NH3+])OC(=O)CCCCCCC/C=C\CCCCCCCC.CC(C)(COP(=O)([O-])OP(=O)([O-])OC[C@H]1O[C@@H](N2C=NC3=C2N=CN=C3N)[C@H](O)[C@@H]1OP(=O)([O-])[O-])[C@@H](O)C(=O)NCCC(=O)NCCS
Status: approved, chemically balanced.
Gene Ontology function: GO:0106262 1-acylglycerophosphoethanolamine O-acyltransferase activity
Specific form of: a 1-acyl-sn-glycero-3-phosphoethanolamine + an acyl-CoA = a 1,2-diacyl-sn-glycero-3-phosphoethanolamine + CoA (RHEA:32995)

Enzymes curated in Swiss-Prot (7 proteins, 5 organisms):
- Drosophila melanogaster (Fruit fly): oys, Lysophospholipid acyltransferase 6 (Q6NN55; physiological direction left-to-right; experimental; PMID:19864461)
- Homo sapiens (Human): MBOAT1, Membrane-bound glycerophospholipid O-acyltransferase 1 (Q6ZNC8; physiological direction left-to-right; by similarity); MBOAT2, Membrane-bound glycerophospholipid O-acyltransferase 2 (Q6ZWT7; physiological direction left-to-right; experimental; PMID:18772128)
- Mus musculus (Mouse): Mboat1, Membrane-bound glycerophospholipid O-acyltransferase 1 (Q8BH98; physiological direction left-to-right; experimental; PMID:18287005); Mboat2, Membrane-bound glycerophospholipid O-acyltransferase 2 (Q8R3I2; physiological direction left-to-right; experimental; PMID:18287005)
- Gallus gallus (Chicken): mboat2, Membrane-bound glycerophospholipid O-acyltransferase 2 (Q5ZKL6; physiological direction left-to-right; by similarity)
- Rattus norvegicus (Rat): Mboat2, Membrane-bound glycerophospholipid O-acyltransferase 2 (Q3T1J2; physiological direction left-to-right; by similarity)

Literature: PMID:32204912, PMID:18772128, PMID:18287005, PMID:19864461
